Complex: BLM-TOP3A complex
Species: Homo sapiens
Database: CORUM
Functions: nucleus; chromosome organization
Disease: BLM is involved in Bloom syndrome (BS).
Purification: anti bait coimmunoprecipitation
Reference: PMID 10734115

Subunits (2):
- BLM (BLM RecQ like helicase): RecQ-like DNA helicase BLM
- TOP3A (DNA topoisomerase III alpha): DNA topoisomerase 3-alpha
